Organism: Rasamsonia emersonii (strain ATCC 16479 / CBS 393.64 / IMI 116815)

Member: Atrochrysone carboxyl ACP thioesterase, gene T310_8111, UniProt A0A0F4YI33, EC 3.1.2.-
  (3R)-atrochrysone 2-carbonyl-[ACP] + H2O => (3R)-atrochrysone 2-carboxylate + holo-[ACP] + H(+) [RHEA:64236] PMID:31028901
  Cofactors: Zn(2+)
  Evidence for the pathway: experimental (PMID:31028901)

Pathway: Secondary metabolite biosynthesis in Rasamsonia emersonii (strain ATCC 16479 / CBS 393.64 / IMI 116815).
